ModelSEED biochemistry: EC 1.1.1 (part 4 of 21)

2397 reactions.

rxn00809 | D-Galactose:NAD+ 1-oxidoreductase | NADH + Dulcose => NAD + 3 H+ + Galactose | EC 1.1.1.21; not balanced as written (CI:-4)
rxn00811 | D-Galactose:NADP+ 1-oxidoreductase | NADPH + Dulcose => NADP + 3 H+ + Galactose | EC 1.1.1.21; not balanced as written (CI:-4)
rxn01043 | xylitol:NADP+ oxidoreductase | NADP + Xylitol <=> NADPH + H+ + Xylose | EC 1.1.1.21, 1.1.1.307; dG'0 2.8 +/- 0.8 kcal/mol (openTECR); KEGG R01431; MetaCyc RXN-8773; BiGG XYLR; Rhea 27445, 27446, 27447, 27448; also called xylose reductase
rxn01290 | L-Arabitol:NAD+ 1-oxidoreductase | NAD + L-Lyxitol <=> NADH + H+ + L-Arabinose | EC 1.1.1.21; dG'0 4.6 +/- 0.4 kcal/mol (eQuilibrator); KEGG R01758; MetaCyc RXN-14102; Rhea 25225, 25226, 25227, 25228
rxn01291 | L-Arabitol:NADP+ 1-oxidoreductase | NADP + L-Lyxitol <=> NADPH + H+ + L-Arabinose | EC 1.1.1.21; dG'0 2.8 +/- 0.8 kcal/mol (openTECR); KEGG R01759; MetaCyc RXN-8772; BiGG ARABR, ARABRr; Rhea 25229, 25230, 25231, 25232; also called arabinose reductase
rxn01310 | D-Glucitol:NADP+ 1-oxidoreductase | NADP + Sorbitol <=> NADPH + D-Glucose + H+ | EC 1.1.1.21; dG'0 1.7 +/- 1.5 kcal/mol (dGPredictor); KEGG R01787; BiGG SBTR; also called D-sorbitol reductase; alpha-D-Glucose:NADP+ 1-oxidoreductase
rxn01831 | (R)-Lactaldehyde:NAD+ oxidoreductase | NAD + D-Lactaldehyde <=> NADH + H+ + 2-Oxopropanal | EC 1.1.1.21, 1.1.1.78, 1.1.1.79; dG'0 6.0 +/- 0.5 kcal/mol (eQuilibrator); KEGG R02527; MetaCyc D-LACTALDEHYDE-DEHYDROGENASE-RXN; BiGG LALDO2x; Rhea 24528, 24529, 24530, 24531; also called D-Lactaldehyde:NAD+ 1-oxidoreductase; D-lactaldehyde dehydrogenase; methylglyoxal reductase; methylglyoxal reductase (NADH-dependent)
rxn01835 | Lactaldehyde:NAD+ 1-oxidoreductase | NAD + Lactaldehyde <=> NADH + H+ + 2-Oxopropanal | EC 1.1.1.21; dG'0 6.5 +/- 0.5 kcal/mol (eQuilibrator); KEGG R02531
rxn01879 | Propane-1,2-diol:NAD+ 1-oxidoreductase | NADP + 1,2-Propanediol <=> NADPH + H+ + Lactaldehyde | EC 1.1.1.21; dG'0 7.0 +/- 0.5 kcal/mol (eQuilibrator); KEGG R02577
rxn06252 | Alditol:NAD+ 1-oxidoreductase | NAD + Alditol <=> NADH + H+ + Aldose | EC 1.1.1.21; KEGG R02819
rxn06253 | Alditol:NADP+ 1-oxidoreductase | NADP + Alditol <=> NADPH + H+ + Aldose | EC 1.1.1.21; KEGG R02820
rxn11551 | galactitol:NAD+ 1-oxidoreductase | NADH + H+ + Galactose <=> NAD + Dulcose | EC 1.1.1.21; dG'0 -6.4 +/- 0.7 kcal/mol (eQuilibrator); KEGG R01093; Rhea 37963, 37964, 37965, 37966
rxn11552 | galactitol:NADP+ 1-oxidoreductase | NADPH + H+ + Galactose <=> NADP + Dulcose | EC 1.1.1.21; dG'0 -6.4 +/- 0.7 kcal/mol (eQuilibrator); KEGG R01095; MetaCyc RXN-12078; Rhea 37967, 37968, 37969, 37970
rxn15122 | galactitol:NAD+ 1-oxidoreductase | NADH + H+ + beta D-Galactose <=> NAD + Dulcose | EC 1.1.1.21; dG'0 -4.9 +/- 0.5 kcal/mol (eQuilibrator); KEGG R01093
rxn15123 | galactitol:NAD+ 1-oxidoreductase | NADH + H+ + alpha-D-Galactose <=> NAD + Dulcose | EC 1.1.1.21; KEGG R01093
rxn15126 | galactitol:NADP+ 1-oxidoreductase | NADPH + H+ + beta D-Galactose <=> NADP + Dulcose | EC 1.1.1.21; dG'0 -4.9 +/- 0.5 kcal/mol (eQuilibrator); KEGG R01095; MetaCyc RXN-12078; also called beta-D-galactose reductase
rxn15127 | galactitol:NADP+ 1-oxidoreductase | NADPH + H+ + alpha-D-Galactose <=> NADP + Dulcose | EC 1.1.1.21; KEGG R01095
rxn15189 | xylitol:NADP+ oxidoreductase | NADP + Xylitol <=> NADPH + H+ + alpha-D-Xylose | EC 1.1.1.21, 1.1.1.307; dG'0 2.8 +/- 0.8 kcal/mol (openTECR); KEGG R01431; MetaCyc RXN-11315; also called D-xylose reductase; NAD(P)H-dependent xylose reductase; XylR; XyrA
rxn15190 | xylitol:NADP+ oxidoreductase | NADP + Xylitol <=> NADPH + H+ + beta-D-Xylose | EC 1.1.1.21, 1.1.1.307; dG'0 2.8 +/- 0.8 kcal/mol (openTECR); KEGG R01431; MetaCyc RXN-11315; also called D-xylose reductase; NAD(P)H-dependent xylose reductase; XylR; XyrA
rxn15238 | L-Arabitol:NAD+ 1-oxidoreductase | NAD + L-Lyxitol <=> NADH + H+ + beta-L-Arabinose | EC 1.1.1.21; dG'0 6.5 +/- 0.4 kcal/mol (eQuilibrator); KEGG R01758
rxn15239 | L-Arabitol:NAD+ 1-oxidoreductase | NAD + L-Lyxitol <=> NADH + H+ + alpha-L-Arabinose | EC 1.1.1.21; dG'0 6.5 +/- 0.4 kcal/mol (eQuilibrator); KEGG R01758
rxn15240 | L-Arabitol:NADP+ 1-oxidoreductase | NADP + L-Lyxitol <=> NADPH + H+ + beta-L-Arabinose | EC 1.1.1.21; dG'0 6.5 +/- 0.4 kcal/mol (eQuilibrator); KEGG R01759
rxn15241 | L-Arabitol:NADP+ 1-oxidoreductase | NADP + L-Lyxitol <=> NADPH + H+ + alpha-L-Arabinose | EC 1.1.1.21; dG'0 6.5 +/- 0.4 kcal/mol (eQuilibrator); KEGG R01759; MetaCyc RXN-8772; also called ALR2; NADPH-aldopentose reductase; NADPH-aldose reductase; aldehyde reductase
rxn15341 | Lactaldehyde:NAD+ 1-oxidoreductase | NAD + L-Lactaldehyde <=> NADH + H+ + 2-Oxopropanal | EC 1.1.1.21; dG'0 4.6 +/- 0.6 kcal/mol (eQuilibrator); KEGG R02531, R10715
rxn15345 | Propane-1,2-diol:NAD+ 1-oxidoreductase | NADP + (S)-Propane-1,2-diol <=> NADPH + H+ + L-Lactaldehyde | EC 1.1.1.21, 1.1.1.55; dG'0 4.6 +/- 0.9 kcal/mol (openTECR); KEGG R02577; MetaCyc ALCOHOL-DEHYDROGENASE-NADP+-RXN, LACTALDEHYDE-REDUCTASE-NADPH-RXN, RXN-15744; also called 1,2-propanediol:NADP+ oxidoreductase; NADP-1,2-propanediol dehydrogenase; Propane-1,2-diol:NADP+ oxidoreductase; lactaldehyde (reduced nicotinamide adenine dinucleotide phosphate) reductase
rxn15346 | Propane-1,2-diol:NAD+ 1-oxidoreductase | NADP + (R)-1,2-Propanediol <=> NADPH + H+ + D-Lactaldehyde | EC 1.1.1.21, 1.1.1.71; dG'0 4.6 +/- 0.9 kcal/mol (openTECR); KEGG R02577; MetaCyc ALCOHOL-DEHYDROGENASE-NADP+-RXN, RXN-15743; also called alcohol dehydrogenase [NAD(P)+]; alcohol dehydrogenase [NAD(P)]; alcohol:NAD(P)+ oxidoreductase; aldehyde reductase (NADPH/NADH)
rxn19120 | alditol:NADP oxidoreductase | Alditols + NAD-P-OR-NOP <=> H+ + Aldoses + NADH-P-OR-NOP | EC 1.1.1.21; MetaCyc ALDEHYDE-REDUCTASE-RXN; also called ALR2; NADPH-aldopentose reductase; NADPH-aldose reductase; aldehyde reductase
rxn22376 | beta-D-galactose reductase | NADP + Dulcose <=> NADPH + H+ + beta D-Galactose | EC 1.1.1.21; dG'0 4.9 +/- 0.5 kcal/mol (eQuilibrator); KEGG R01095; MetaCyc RXN-12078; also called galactitol:NADP+ 1-oxidoreductase; obsolete duplicate of rxn15126
rxn25135 | alditol:NADP oxidoreductase | NADP + L-Lyxitol <=> NADPH + H+ + L-ARABINOSE | EC 1.1.1.21; dG'0 6.9 +/- 0.3 kcal/mol (eQuilibrator); MetaCyc RXN-8772; also called ALR2; NADPH-aldopentose reductase; NADPH-aldose reductase; aldehyde reductase
rxn30433 | D-sorbitol reductase | NADPH + D-Glucose + H+ <=> NADP + Sorbitol | EC 1.1.1.21; dG'0 -1.7 +/- 1.5 kcal/mol (dGPredictor); KEGG R01787; BiGG SBTR; also called D-Glucitol:NADP+ 1-oxidoreductase; alpha-D-Glucose:NADP+ 1-oxidoreductase; obsolete duplicate of rxn01310
rxn32665 | Propane-1,2-diol:NADP+ oxidoreductase | NADP + (S)-Propane-1,2-diol <=> NADPH + H+ + L-Lactaldehyde | EC 1.1.1.21, 1.1.1.55; dG'0 4.6 +/- 0.9 kcal/mol (openTECR); KEGG R02577; MetaCyc ALCOHOL-DEHYDROGENASE-NADP+-RXN, LACTALDEHYDE-REDUCTASE-NADPH-RXN, RXN-15744; also called 1,2-propanediol:NADP+ oxidoreductase; NADP-1,2-propanediol dehydrogenase; Propane-1,2-diol:NAD+ 1-oxidoreductase; lactaldehyde (reduced nicotinamide adenine dinucleotide phosphate) reductase; obsolete duplicate of rxn15345
rxn33207 | D-lactaldehyde dehydrogenase | NAD + D-Lactaldehyde <=> NADH + H+ + 2-Oxopropanal | EC 1.1.1.21, 1.1.1.78, 1.1.1.79; dG'0 6.0 +/- 0.5 kcal/mol (eQuilibrator); KEGG R02527; MetaCyc D-LACTALDEHYDE-DEHYDROGENASE-RXN; BiGG LALDO2x; Rhea 24528, 24529, 24530, 24531; also called (R)-Lactaldehyde:NAD+ oxidoreductase; (R)-lactaldehyde:NAD+ oxidoreductase; D-Lactaldehyde:NAD+ 1-oxidoreductase; methylglyoxal reductase; obsolete duplicate of rxn01831
rxn37662 | Aldose reductase | NADP + L-Lyxitol <=> NADPH + H+ + beta-D-Ribofuranose | EC 1.1.1.21; dG'0 6.5 +/- 0.4 kcal/mol (eQuilibrator); also called Polyol dehydrogenase (NADP+)
rxn37663 | Aldose reductase | NAD + L-Lyxitol <=> NADH + H+ + beta-D-Ribofuranose | EC 1.1.1.21; dG'0 6.5 +/- 0.4 kcal/mol (eQuilibrator); also called Polyol dehydrogenase (NADP+)
rxn37664 | Aldose reductase | NADP + Xylitol <=> NADPH + H+ + beta-D-Ribofuranose | EC 1.1.1.21; dG'0 3.9 +/- 0.7 kcal/mol (eQuilibrator); also called Polyol dehydrogenase (NADP+)
rxn37665 | Aldose reductase | NAD + Xylitol <=> NADH + H+ + beta-D-Ribofuranose | EC 1.1.1.21; dG'0 3.9 +/- 0.7 kcal/mol (eQuilibrator); also called Polyol dehydrogenase (NADP+)
rxn37666 | Aldose reductase | NAD-P-OR-NOP + Sugar-alcohols <=> H+ + Aldoses + NADH-P-OR-NOP | EC 1.1.1.21; also called Polyol dehydrogenase (NADP+); not balanced as written (CPDFORMERROR)
rxn37667 | Aldose reductase | NADP + L-Lyxitol <=> NADPH + H+ + beta-D-Ribofuranose | EC 1.1.1.21; dG'0 6.5 +/- 0.4 kcal/mol (eQuilibrator); also called Polyol dehydrogenase (NADP+); obsolete duplicate of rxn37662
rxn37668 | Aldose reductase | NAD + L-Lyxitol <=> NADH + H+ + beta-D-Ribofuranose | EC 1.1.1.21; dG'0 6.5 +/- 0.4 kcal/mol (eQuilibrator); also called Polyol dehydrogenase (NADP+); obsolete duplicate of rxn37663
rxn37669 | Aldose reductase | NADP + Xylitol <=> NADPH + H+ + beta-D-Ribofuranose | EC 1.1.1.21; dG'0 3.9 +/- 0.7 kcal/mol (eQuilibrator); also called Polyol dehydrogenase (NADP+); obsolete duplicate of rxn37664
rxn37670 | Aldose reductase | NAD + Xylitol <=> NADH + H+ + beta-D-Ribofuranose | EC 1.1.1.21; dG'0 3.9 +/- 0.7 kcal/mol (eQuilibrator); also called Polyol dehydrogenase (NADP+); obsolete duplicate of rxn37665
rxn37795 | RXN-8772.d | NADP + L-Lyxitol <=> NADPH + H+ + L-ARABINOSE | EC 1.1.1.21; dG'0 6.9 +/- 0.3 kcal/mol (eQuilibrator); MetaCyc RXN-8772; also called ALR2; NADPH-aldopentose reductase; NADPH-aldose reductase; aldehyde reductase; obsolete duplicate of rxn25135
rxn37796 | RXN-8772.d.araexp.CPD-12045 | NADP + L-Lyxitol <=> NADPH + H+ + alpha-L-Arabinose | EC 1.1.1.21; dG'0 6.5 +/- 0.4 kcal/mol (eQuilibrator); KEGG R01759; MetaCyc RXN-8772; also called ALR2; L-Arabitol:NADP+ 1-oxidoreductase; NADPH-aldopentose reductase; NADPH-aldose reductase; obsolete duplicate of rxn15241
rxn40593 | unnamed reaction | Alditol + NAD-P-OR-NOP <=> H+ + Aldoses + NADH-P-OR-NOP | EC 1.1.1.21; MetaCyc ALDEHYDE-REDUCTASE-RXN
rxn00211 | UDP-glucose:NAD+ 6-oxidoreductase | H2O + 2 NAD + UDP-glucose <=> 2 NADH + 3 H+ + UDPglucuronate | EC 1.1.1.22; dG'0 -2.5 +/- 0.7 kcal/mol (eQuilibrator); KEGG R00286; MetaCyc UGD-RXN; BiGG UDPGD, UDPGDi, UDPGDr; Rhea 23596, 23597, 23598, 23599; also called UDP-D-glucose dehydrogenase; UDP-alpha-D-glucose:NAD oxidoreductase; UDP-glucose 6-dehydrogenase; UDP-glucose dehydrogenase
rxn27418 | UDPG dehydrogenase | H2O + 2 NAD + UDP-GLUCOSE <=> 2 NADH + 3 H+ + UDPglucuronate | EC 1.1.1.22; dG'0 -3.2 +/- 0.7 kcal/mol (eQuilibrator); MetaCyc UGD-RXN; also called UDP-D-glucose dehydrogenase; UDP-alpha-D-glucose:NAD oxidoreductase; UDP-glucose 6-dehydrogenase; UDP-glucose dehydrogenase
rxn00859 | L-Histidinol:NAD+ oxidoreductase | H2O + 2 NAD + L-Histidinol <=> 2 NADH + 6 H+ + L-Histidine | EC 1.1.1.23; KEGG R01158; MetaCyc RXN-8001; BiGG HIS4_3, HISTD; Rhea 20641, 20642, 20643, 20644; also called Histidinol dehydrogenase; L-histidinol dehydrogenase; histidinol dehydrogenase; not balanced as written (MI:+:-1/H:3|CI:3)
rxn00863 | L-histidinal:NAD+ oxidoreductase | H2O + NAD + L-Histidinal => NADH + 3 H+ + L-Histidine | EC 1.1.1.23; KEGG R01163; MetaCyc HISTALDEHYD-RXN; Rhea 33803, 33804, 33805, 33806; also called Histidinal dehydrogenase
rxn02159 | L-Histidinol:NAD+ oxidoreductase | NAD + L-Histidinol <=> NADH + 3 H+ + L-Histidinal | EC 1.1.1.23; dG'0 7.6 +/- 0.5 kcal/mol (eQuilibrator); KEGG R03012; MetaCyc HISTOLDEHYD-RXN; Rhea 33799, 33800, 33801, 33802; also called Histidinol dehydrogenase; not balanced as written (MI:+:-1/H:3|CI:3)
rxn05934 | L-Histidinal:NAD+ oxidoreductase | H2O + 2 NAD + L-Histidinal <=> 2 NADH + 2 H+ + L-Histidine | EC 1.1.1.23, 1.1.1.24; not balanced as written (CI:-2)
rxn19892 | Histidinal dehydrogenase | H2O + NAD + L-Histidinal => NADH + 3 H+ + L-Histidine | EC 1.1.1.23; KEGG R01163; MetaCyc HISTALDEHYD-RXN; Rhea 33803, 33804, 33805, 33806; also called L-histidinal:NAD+ oxidoreductase; obsolete duplicate of rxn00863
rxn19896 | Histidinol dehydrogenase | NAD + L-Histidinol <=> NADH + 3 H+ + L-Histidinal | EC 1.1.1.23; dG'0 7.6 +/- 0.5 kcal/mol (eQuilibrator); KEGG R03012; MetaCyc HISTOLDEHYD-RXN; Rhea 33799, 33800, 33801, 33802; also called L-Histidinol:NAD+ oxidoreductase; not balanced as written (MI:+:-1/H:3|CI:3); obsolete duplicate of rxn02159
rxn28381 | RXN-8001.d | H2O + 2 NAD + L-Histidinol <=> 2 NADH + 6 H+ + L-Histidine | EC 1.1.1.23; KEGG R01158; MetaCyc RXN-8001; BiGG HIS4_3, HISTD; Rhea 20641, 20642, 20643, 20644; also called Histidinol dehydrogenase; L-Histidinol:NAD+ oxidoreductase; L-histidinol dehydrogenase; L-histidinol:NAD+ oxidoreductase; not balanced as written (MI:+:-1/H:3|CI:3); obsolete duplicate of rxn00859
rxn34001 | Histidinol Dehydrogenase | H2O + 2 NAD + L-Histidinol <=> 2 NADH + 6 H+ + Histidine | EC 1.1.1.23; dG'0 0.3 +/- 0.7 kcal/mol (eQuilibrator); not balanced as written (MI:+:-1/H:3|CI:3)
rxn01363 | L-quinate:NAD+ 3-oxidoreductase | NAD + Quinate <=> NADH + H+ + 5-Dehydroquinate | EC 1.1.1.24, 1.1.1.282; dG'0 3.3 +/- 0.0 kcal/mol (openTECR); KEGG R01872; MetaCyc QUINATE-5-DEHYDROGENASE-RXN, RXN-7967; Rhea 22364, 22365, 22366, 22367; also called Quinate:NAD+ 5-oxidoreductase; quinate 5-dehydrogenase; quinate dehydrogenase; quinate:NAD oxidoreductase
rxn47642 | unnamed reaction | NADH + H+ => NAD + Quinate | EC 1.1.1.24; MetaCyc QUINATE-5-DEHYDROGENASE-RXN, RXN-20483; not balanced as written (MI:C:-7/H:-9/O:-6|CI:1)
rxn01740 | Shikimate:NADP+ 3-oxidoreductase | NADP + Shikimate <=> NADPH + H+ + 3-Dehydroshikimate | EC 1.1.1.25, 1.1.1.282; dG'0 1.4 +/- 0.5 kcal/mol (openTECR); KEGG R02413; MetaCyc RXN-7968, SHIKIMATE-5-DEHYDROGENASE-RXN; BiGG ARO1_3, SHK3D, SHK3Dr; Rhea 17737, 17738, 17739, 17740; also called 5-dehydroshikimate reductase; 5-dehydroshikimic reductase; AroE; DHS reductase
rxn01741 | Shikimate:NADP+ 5-oxidoreductase | NADP + Shikimate <=> NADPH + H+ + 5-Dehydroshikimate | EC 1.1.1.25; dG'0 -3.6 +/- 0.6 kcal/mol (eQuilibrator); also called shikimate 5-dehydrogenase
rxn27110 | shikimate 5-dehydrogenase | NADP + Shikimate <=> NADPH + H+ + 3-Dehydroshikimate | EC 1.1.1.25, 1.1.1.282; dG'0 1.4 +/- 0.5 kcal/mol (openTECR); KEGG R02413; MetaCyc RXN-7968, SHIKIMATE-5-DEHYDROGENASE-RXN; BiGG ARO1_3, SHK3D, SHK3Dr; Rhea 17737, 17738, 17739, 17740; also called 5-dehydroshikimate reductase; 5-dehydroshikimic reductase; AroE; DHS reductase; obsolete duplicate of rxn01740
rxn41056 | unnamed reaction | NADPH + H+ => NADP + Shikimate | EC 1.1.1.25; MetaCyc SHIKIMATE-5-DEHYDROGENASE-RXN; not balanced as written (MI:C:-7/H:-7/O:-5|CI:1)
rxn00324 | glycolate:NADP+ oxidoreductase | NADPH + Glyoxalate + H+ => NADP + Glycolate | EC 1.1.1.26, 1.1.1.79; dG'0 -8.9 +/- 1.5 kcal/mol (dGPredictor); KEGG R00465; MetaCyc GLYOXYLATE-REDUCTASE-NADP+-RXN; BiGG GLYCLTDy, GLYCLTDyr; Rhea 10992, 10993, 10994, 10995; also called Glycolate dehydrogenase (NADP); Glyoxylate reductase (NADP+); NADPH-glyoxylate reductase; glyoxylate reductase (NADP)
rxn00512 | Glycolate:NAD+ oxidoreductase | NADH + Glyoxalate + H+ => NAD + Glycolate | EC 1.1.1.26, 1.1.1.29, 1.1.99.14; dG'0 -8.9 +/- 0.6 kcal/mol (openTECR); KEGG R00717; MetaCyc GLYCOLATE-REDUCTASE-RXN; BiGG GLYCLTDx, GLYCLTDxr; Rhea 18229, 18230, 18231, 18232; also called Glycolate dehydrogenase (NAD); NADH-dependent glyoxylate reductase; NADH-glyoxylate reductase; R_Glycolate_NAD_oxidoreductase
rxn01011 | D-Glycerate:NAD+ 2-oxidoreductase | NAD + Glycerate <=> NADH + H+ + Hydroxypyruvate | EC 1.1.1.26, 1.1.1.29, 1.1.1.81; dG'0 7.2 +/- 1.2 kcal/mol (openTECR); KEGG R01388; MetaCyc GLYCERATE-DEHYDROGENASE-RXN, HYDROXYPYRUVATE-REDUCTASE-RXN; BiGG HPYRRx; Rhea 17905, 17906, 17907, 17908; also called (R)-glycerate:NAD+ oxidoreductase; D-glycerate dehydrogenase; Hydroxypyruvate dehydrogenase; Hydroxypyruvate reductase
rxn19849 | D-glycerate dehydrogenase | NAD + Glycerate <=> NADH + H+ + Hydroxypyruvate | EC 1.1.1.26, 1.1.1.29, 1.1.1.81; dG'0 7.2 +/- 1.2 kcal/mol (openTECR); KEGG R01388; MetaCyc GLYCERATE-DEHYDROGENASE-RXN, HYDROXYPYRUVATE-REDUCTASE-RXN; BiGG HPYRRx; Rhea 17905, 17906, 17907, 17908; also called (R)-glycerate:NAD+ oxidoreductase; D-Glycerate:NAD+ 2-oxidoreductase; Hydroxypyruvate dehydrogenase; Hydroxypyruvate reductase; obsolete duplicate of rxn01011, rxn27900, rxn27943
rxn27900 | D-glycerate dehydrogenase | NAD + Glycerate <=> NADH + H+ + Hydroxypyruvate | EC 1.1.1.26, 1.1.1.29, 1.1.1.81; dG'0 7.2 +/- 1.2 kcal/mol (openTECR); KEGG R01388; MetaCyc GLYCERATE-DEHYDROGENASE-RXN, HYDROXYPYRUVATE-REDUCTASE-RXN; BiGG HPYRRx; Rhea 17905, 17906, 17907, 17908; also called (R)-glycerate:NAD+ oxidoreductase; D-Glycerate:NAD+ 2-oxidoreductase; Hydroxypyruvate dehydrogenase; Hydroxypyruvate reductase; obsolete duplicate of rxn01011, rxn19849, rxn27943
rxn27915 | Glyoxylate reductase (NADP+) | NADPH + Glyoxalate + H+ => NADP + Glycolate | EC 1.1.1.26, 1.1.1.79; dG'0 -8.9 +/- 1.5 kcal/mol (dGPredictor); KEGG R00465; MetaCyc GLYOXYLATE-REDUCTASE-NADP+-RXN; BiGG GLYCLTDy, GLYCLTDyr; Rhea 10992, 10993, 10994, 10995; also called Glycolate dehydrogenase (NADP); Glycolate:NADP+ oxidoreductase; NADPH-glyoxylate reductase; glycolate:NADP+ oxidoreductase; obsolete duplicate of rxn00324, rxn32871
rxn27943 | D-glycerate dehydrogenase | NAD + Glycerate <=> NADH + H+ + Hydroxypyruvate | EC 1.1.1.26, 1.1.1.29, 1.1.1.81; dG'0 7.2 +/- 1.2 kcal/mol (openTECR); KEGG R01388; MetaCyc GLYCERATE-DEHYDROGENASE-RXN, HYDROXYPYRUVATE-REDUCTASE-RXN; BiGG HPYRRx; Rhea 17905, 17906, 17907, 17908; also called (R)-glycerate:NAD+ oxidoreductase; D-Glycerate:NAD+ 2-oxidoreductase; Hydroxypyruvate dehydrogenase; Hydroxypyruvate reductase; obsolete duplicate of rxn01011, rxn19849, rxn27900
rxn31400 | R_Glycolate_NAD__oxidoreductase | NADH + Glyoxalate + H+ => NAD + Glycolate | EC 1.1.1.26, 1.1.1.29, 1.1.99.14; dG'0 -8.9 +/- 0.6 kcal/mol (openTECR); KEGG R00717; MetaCyc GLYCOLATE-REDUCTASE-RXN; BiGG GLYCLTDx, GLYCLTDxr; Rhea 18229, 18230, 18231, 18232; also called Glycolate dehydrogenase (NAD); Glycolate:NAD+ oxidoreductase; NADH-dependent glyoxylate reductase; NADH-glyoxylate reductase; obsolete duplicate of rxn00512, rxn34300
rxn32871 | Glyoxylate reductase (NADP+) | NADPH + Glyoxalate + H+ => NADP + Glycolate | EC 1.1.1.26, 1.1.1.79; dG'0 -8.9 +/- 1.5 kcal/mol (dGPredictor); KEGG R00465; MetaCyc GLYOXYLATE-REDUCTASE-NADP+-RXN; BiGG GLYCLTDy, GLYCLTDyr; Rhea 10992, 10993, 10994, 10995; also called Glycolate dehydrogenase (NADP); Glycolate:NADP+ oxidoreductase; NADPH-glyoxylate reductase; glycolate:NADP+ oxidoreductase; obsolete duplicate of rxn00324, rxn27915
rxn34300 | glycolate dehydrogenase | NADH + Glyoxalate + H+ => NAD + Glycolate | EC 1.1.1.26, 1.1.1.29, 1.1.99.14; dG'0 -8.9 +/- 0.6 kcal/mol (openTECR); KEGG R00717; MetaCyc GLYCOLATE-REDUCTASE-RXN; BiGG GLYCLTDx, GLYCLTDxr; Rhea 18229, 18230, 18231, 18232; also called Glycolate dehydrogenase (NAD); Glycolate:NAD+ oxidoreductase; NADH-dependent glyoxylate reductase; NADH-glyoxylate reductase; obsolete duplicate of rxn00512, rxn31400
rxn00499 | (S)-Lactate:NAD+ oxidoreductase | NAD + L-Lactate <=> NADH + Pyruvate + H+ | EC 1.1.1.27; dG'0 4.8 +/- 1.3 kcal/mol (openTECR); KEGG R00703; MetaCyc L-LACTATE-DEHYDROGENASE-RXN; BiGG LDH_L; Rhea 23444, 23445, 23446, 23447; also called L(+)-nLDH; L-(+)-lactate dehydrogenase; L-lactate dehydrogenase; L-lactic acid dehydrogenase
rxn00741 | 2-Hydroxybutyrate:NAD+ oxidoreductase | NAD + 2-Hydroxybutyrate <=> NADH + H+ + 2-Oxobutyrate | EC 1.1.1.27; dG'0 3.4 +/- 0.8 kcal/mol (openTECR); KEGG R01000; BiGG 2HBO, LDH2; Rhea 36371, 36372, 36373, 36374; also called L-lactate dehydrogenase (2-Hydroxybutanoic acid)
rxn02228 | 3-Mercaptolactate:NAD+ oxidoreductase | NAD + 3-Mercaptolactate <=> NADH + H+ + Mercaptopyruvate | EC 1.1.1.27; dG'0 6.4 +/- 0.3 kcal/mol (eQuilibrator); KEGG R03104
rxn32805 | L-lactate dehydrogenase | NAD + Lactate <=> NADH + Pyruvate + H+ | EC 1.1.1.27; dG'0 4.8 +/- 1.3 kcal/mol (openTECR)
rxn34239 | L-lactate dehydrogenase | NAD + L-Lactate <=> NADH + Pyruvate + H+ | EC 1.1.1.27; dG'0 4.8 +/- 1.3 kcal/mol (openTECR); KEGG R00703; MetaCyc L-LACTATE-DEHYDROGENASE-RXN; BiGG LDH_L; Rhea 23444, 23445, 23446, 23447; also called (S)-Lactate:NAD+ oxidoreductase; (S)-lactate:NAD+ oxidoreductase; L(+)-nLDH; L-(+)-lactate dehydrogenase; obsolete duplicate of rxn00499, rxn34240
rxn34240 | L-lactate dehydrogenase, mitochondria | NAD + L-Lactate <=> NADH + Pyruvate + H+ | EC 1.1.1.27; dG'0 4.8 +/- 1.3 kcal/mol (openTECR); KEGG R00703; MetaCyc L-LACTATE-DEHYDROGENASE-RXN; BiGG LDH_L; Rhea 23444, 23445, 23446, 23447; also called (S)-Lactate:NAD+ oxidoreductase; (S)-lactate:NAD+ oxidoreductase; L(+)-nLDH; L-(+)-lactate dehydrogenase; obsolete duplicate of rxn00499, rxn34239
rxn00500 | (R)-Lactate:NAD+ oxidoreductase | NAD + D-Lactate <=> NADH + Pyruvate + H+ | EC 1.1.1.28; dG'0 5.0 +/- 2.3 kcal/mol (openTECR); KEGG R00704; MetaCyc DLACTDEHYDROGNAD-RXN; BiGG LDH_D, LDH_Dir; Rhea 16369, 16370, 16371, 16372; also called D-(-)-lactate dehydrogenase (NAD); D-lactate dehydrogenase; D-lactic acid dehydrogenase; D-lactic dehydrogenase
rxn34235 | D-lactate dehydrogenase | NAD + D-Lactate <=> NADH + Pyruvate + H+ | EC 1.1.1.28; dG'0 5.0 +/- 2.3 kcal/mol (openTECR); KEGG R00704; MetaCyc DLACTDEHYDROGNAD-RXN; BiGG LDH_D, LDH_Dir; Rhea 16369, 16370, 16371, 16372; also called (R)-Lactate:NAD+ oxidoreductase; (R)-lactate:NAD+ oxidoreductase; D-(-)-lactate dehydrogenase (NAD); D-lactic acid dehydrogenase; obsolete duplicate of rxn00500
rxn00992 | (R)-3-Hydroxybutanoate:NAD+ oxidoreductase | NAD + (R)-3-Hydroxybutanoate <=> NADH + H+ + Acetoacetate | EC 1.1.1.30; dG'0 1.8 +/- 0.9 kcal/mol (openTECR); KEGG R01361; MetaCyc 3-HYDROXYBUTYRATE-DEHYDROGENASE-RXN; BiGG 3HBUTDH, BDH; Rhea 20521, 20522, 20523, 20524; also called 3-D-hydroxybutyrate dehydrogenase; 3-Hydroxybutanoate:NAD+ oxidoreductase; 3-hydroxybutyrate dehydrogenase; D-(-)-3-hydroxybutyrate dehydrogenase
rxn27539 | 3-hydroxybutyrate dehydrogenase | NAD + (R)-3-Hydroxybutanoate <=> NADH + H+ + Acetoacetate | EC 1.1.1.30; dG'0 1.8 +/- 0.9 kcal/mol (openTECR); KEGG R01361; MetaCyc 3-HYDROXYBUTYRATE-DEHYDROGENASE-RXN; BiGG 3HBUTDH, BDH; Rhea 20521, 20522, 20523, 20524; also called (R)-3-Hydroxybutanoate:NAD+ oxidoreductase; (R)-3-hydroxybutanoate:NAD+ oxidoreductase; 3-D-hydroxybutyrate dehydrogenase; 3-Hydroxybutanoate:NAD+ oxidoreductase; obsolete duplicate of rxn00992, rxn34633
rxn34633 | 3-Hydroxybutanoate:NAD+ oxidoreductase, glyoxysome | NAD + (R)-3-Hydroxybutanoate <=> NADH + H+ + Acetoacetate | EC 1.1.1.30; dG'0 1.8 +/- 0.9 kcal/mol (openTECR); KEGG R01361; MetaCyc 3-HYDROXYBUTYRATE-DEHYDROGENASE-RXN; BiGG 3HBUTDH, BDH; Rhea 20521, 20522, 20523, 20524; also called (R)-3-Hydroxybutanoate:NAD+ oxidoreductase; (R)-3-hydroxybutanoate:NAD+ oxidoreductase; 3-D-hydroxybutyrate dehydrogenase; 3-Hydroxybutanoate:NAD+ oxidoreductase; obsolete duplicate of rxn00992, rxn27539
rxn01480 | 3-Hydroxy-2-methylpropanoate:NAD+ oxidoreductase | NAD + 3-Hydroxyisobutyrate <=> NADH + H+ + 3-Oxo-2-methylpropanoate | EC 1.1.1.31; dG'0 2.0 +/- 1.1 kcal/mol (openTECR); KEGG R02047; BiGG HIBD, HIBDkt; Rhea 17681, 17682, 17683, 17684; also called 3-hydroxyisobutyrate dehydrogenase
rxn15510 | 3-Hydroxy-2-methylpropanoate:NAD+ oxidoreductase | NAD + (S)-3-Hydroxyisobutyrate <=> NADH + H+ + (S)-Methylmalonate semialdehyde | EC 1.1.1.31, 1.1.1.35; dG'0 2.0 +/- 1.1 kcal/mol (openTECR); KEGG R05066
rxn17758 | 3-hydroxy-2-methylpropanoate:NAD+ oxidoreductase | NAD + (S)-3-Hydroxyisobutyric acid <=> NADH + H+ + (S)-Methylmalonate semialdehyde | EC 1.1.1.31; dG'0 2.0 +/- 1.1 kcal/mol (openTECR); MetaCyc 3-HYDROXYISOBUTYRATE-DEHYDROGENASE-RXN; Rhea 31275, 31276, 31277, 31278; also called 3-hydroxyisobutyrate dehydrogenase; beta-hydroxyisobutyrate dehydrogenase
rxn32099 | 3-hydroxyisobutyrate dehydrogenase | NAD + 3-Hydroxyisobutyrate <=> NADH + H+ + 3-Oxo-2-methylpropanoate | EC 1.1.1.31; dG'0 2.0 +/- 1.1 kcal/mol (openTECR); KEGG R02047; BiGG HIBD, HIBDkt; Rhea 17681, 17682, 17683, 17684; also called 3-Hydroxy-2-methylpropanoate:NAD+ oxidoreductase; obsolete duplicate of rxn01480, rxn32100
rxn32100 | 3-hydroxyisobutyrate dehydrogenase | NAD + 3-Hydroxyisobutyrate <=> NADH + H+ + 3-Oxo-2-methylpropanoate | EC 1.1.1.31; dG'0 2.0 +/- 1.1 kcal/mol (openTECR); KEGG R02047; BiGG HIBD, HIBDkt; Rhea 17681, 17682, 17683, 17684; also called 3-Hydroxy-2-methylpropanoate:NAD+ oxidoreductase; obsolete duplicate of rxn01480, rxn32099
rxn35544 | 3-Hydroxy-2-methylpropanoate:NAD+ oxidoreductase | NAD + (S)-3-Hydroxyisobutyrate <=> NADH + H+ + (S)-Methylmalonate semialdehyde | EC 1.1.1.31, 1.1.1.35; dG'0 2.0 +/- 1.1 kcal/mol (openTECR); KEGG R05066; obsolete duplicate of rxn15510
rxn37954 | 3-HYDROXYISOBUTYRATE-DEHYDROGENASE-RXN.e | NAD + (S)-3-Hydroxyisobutyric acid <=> NADH + H+ + (S)-Methylmalonate semialdehyde | EC 1.1.1.31; dG'0 2.0 +/- 1.1 kcal/mol (openTECR); MetaCyc 3-HYDROXYISOBUTYRATE-DEHYDROGENASE-RXN; Rhea 31275, 31276, 31277, 31278; also called 3-hydroxy-2-methylpropanoate:NAD+ oxidoreductase; 3-hydroxyisobutyrate dehydrogenase; beta-hydroxyisobutyrate dehydrogenase; obsolete duplicate of rxn17758, rxn37955
rxn37955 | 3-HYDROXYISOBUTYRATE-DEHYDROGENASE-RXN.n | NAD + (S)-3-Hydroxyisobutyric acid <=> NADH + H+ + (S)-Methylmalonate semialdehyde | EC 1.1.1.31; dG'0 2.0 +/- 1.1 kcal/mol (openTECR); MetaCyc 3-HYDROXYISOBUTYRATE-DEHYDROGENASE-RXN; Rhea 31275, 31276, 31277, 31278; also called 3-hydroxy-2-methylpropanoate:NAD+ oxidoreductase; 3-hydroxyisobutyrate dehydrogenase; beta-hydroxyisobutyrate dehydrogenase; obsolete duplicate of rxn17758, rxn37954
rxn01608 | (R)-Mevalonate:NAD+ oxidoreductase | NAD + Mevalonic acid <=> NADH + H+ + Mevaldate | EC 1.1.1.32; dG'0 6.9 +/- 0.3 kcal/mol (eQuilibrator); KEGG R02246; MetaCyc MEVALDATE-REDUCTASE-RXN; also called mevaldate reductase; mevalonic dehydrogenase
rxn01609 | (R)-Mevalonate:NADP+ oxidoreductase | NADP + Mevalonic acid <=> NADPH + H+ + Mevaldate | EC 1.1.1.33; dG'0 6.9 +/- 0.3 kcal/mol (eQuilibrator); KEGG R02247; MetaCyc MEVALDATE-REDUCTASE-NADPH-RXN; also called mevaldate (reduced nicotinamide adenine dinucleotide phosphate) reductase; mevaldate reductase (NADPH); mevaldate reductase (NADPH2)
rxn01501 | (R)-Mevalonate:NADP+ oxidoreductase (CoA acylating) | 2 NADP + CoA + Mevalonic acid <=> 2 NADPH + 2 H+ + HMG-CoA | EC 1.1.1.34; dG'0 3.8 +/- 0.6 kcal/mol (eQuilibrator); KEGG R02082; MetaCyc 1.1.1.34-RXN; BiGG HMG1, HMG2, HMGCOAR, HMGCOARi; Rhea 15989, 15990, 15991, 15992; also called (R)-mevalonate:NADP+ oxidoreductase (CoA-acylating); 3-hydroxy-3-methylglutaryl CoA reductase (NADPH); 3-hydroxy-3-methylglutaryl-CoA reductase; 3-hydroxy-3-methylglutaryl-coenzyme A reductase
rxn16887 | (R)-mevalonate:NADP+ oxidoreductase (CoA-acylating) | 2 NADP + CoA + Mevalonic acid <=> 2 NADPH + 2 H+ + HMG-CoA | EC 1.1.1.34; dG'0 3.8 +/- 0.6 kcal/mol (eQuilibrator); KEGG R02082; MetaCyc 1.1.1.34-RXN; BiGG HMG1, HMG2, HMGCOAR, HMGCOARi; Rhea 15989, 15990, 15991, 15992; also called (R)-Mevalonate:NADP+ oxidoreductase (CoA acylating); 3-hydroxy-3-methylglutaryl CoA reductase (NADPH); 3-hydroxy-3-methylglutaryl-CoA reductase; 3-hydroxy-3-methylglutaryl-coenzyme A reductase; obsolete duplicate of rxn01501, rxn16888, rxn16889, rxn27458, rxn37869, rxn37870, rxn37871
rxn16888 | (R)-mevalonate:NADP+ oxidoreductase (CoA-acylating) | 2 NADP + CoA + Mevalonic acid <=> 2 NADPH + 2 H+ + HMG-CoA | EC 1.1.1.34; dG'0 3.8 +/- 0.6 kcal/mol (eQuilibrator); KEGG R02082; MetaCyc 1.1.1.34-RXN; BiGG HMG1, HMG2, HMGCOAR, HMGCOARi; Rhea 15989, 15990, 15991, 15992; also called (R)-Mevalonate:NADP+ oxidoreductase (CoA acylating); 3-hydroxy-3-methylglutaryl CoA reductase (NADPH); 3-hydroxy-3-methylglutaryl-CoA reductase; 3-hydroxy-3-methylglutaryl-coenzyme A reductase; obsolete duplicate of rxn01501, rxn16887, rxn16889, rxn27458, rxn37869, rxn37870, rxn37871
rxn16889 | (R)-mevalonate:NADP+ oxidoreductase (CoA-acylating) | 2 NADP + CoA + Mevalonic acid <=> 2 NADPH + 2 H+ + HMG-CoA | EC 1.1.1.34; dG'0 3.8 +/- 0.6 kcal/mol (eQuilibrator); KEGG R02082; MetaCyc 1.1.1.34-RXN; BiGG HMG1, HMG2, HMGCOAR, HMGCOARi; Rhea 15989, 15990, 15991, 15992; also called (R)-Mevalonate:NADP+ oxidoreductase (CoA acylating); 3-hydroxy-3-methylglutaryl CoA reductase (NADPH); 3-hydroxy-3-methylglutaryl-CoA reductase; 3-hydroxy-3-methylglutaryl-coenzyme A reductase; obsolete duplicate of rxn01501, rxn16887, rxn16888, rxn27458, rxn37869, rxn37870, rxn37871
rxn27458 | beta-hydroxy-beta-methylglutaryl coenzyme A reductase | 2 NADP + CoA + Mevalonic acid <=> 2 NADPH + 2 H+ + HMG-CoA | EC 1.1.1.34; dG'0 3.8 +/- 0.6 kcal/mol (eQuilibrator); KEGG R02082; MetaCyc 1.1.1.34-RXN; BiGG HMG1, HMG2, HMGCOAR, HMGCOARi; Rhea 15989, 15990, 15991, 15992; also called (R)-Mevalonate:NADP+ oxidoreductase (CoA acylating); (R)-mevalonate:NADP+ oxidoreductase (CoA-acylating); 3-hydroxy-3-methylglutaryl CoA reductase (NADPH); 3-hydroxy-3-methylglutaryl-CoA reductase; obsolete duplicate of rxn01501, rxn16887, rxn16888, rxn16889, rxn37869, rxn37870, rxn37871
rxn37869 | 1.1.1.34-RXN.d | 2 NADP + CoA + Mevalonic acid <=> 2 NADPH + 2 H+ + HMG-CoA | EC 1.1.1.34; dG'0 3.8 +/- 0.6 kcal/mol (eQuilibrator); KEGG R02082; MetaCyc 1.1.1.34-RXN; BiGG HMG1, HMG2, HMGCOAR, HMGCOARi; Rhea 15989, 15990, 15991, 15992; also called (R)-Mevalonate:NADP+ oxidoreductase (CoA acylating); (R)-mevalonate:NADP+ oxidoreductase (CoA-acylating); 3-hydroxy-3-methylglutaryl CoA reductase (NADPH); 3-hydroxy-3-methylglutaryl-CoA reductase; obsolete duplicate of rxn01501, rxn16887, rxn16888, rxn16889, rxn27458, rxn37870, rxn37871
rxn37870 | 1.1.1.34-RXN.m | 2 NADP + CoA + Mevalonic acid <=> 2 NADPH + 2 H+ + HMG-CoA | EC 1.1.1.34; dG'0 3.8 +/- 0.6 kcal/mol (eQuilibrator); KEGG R02082; MetaCyc 1.1.1.34-RXN; BiGG HMG1, HMG2, HMGCOAR, HMGCOARi; Rhea 15989, 15990, 15991, 15992; also called (R)-Mevalonate:NADP+ oxidoreductase (CoA acylating); (R)-mevalonate:NADP+ oxidoreductase (CoA-acylating); 3-hydroxy-3-methylglutaryl CoA reductase (NADPH); 3-hydroxy-3-methylglutaryl-CoA reductase; obsolete duplicate of rxn01501, rxn16887, rxn16888, rxn16889, rxn27458, rxn37869, rxn37871
rxn37871 | 1.1.1.34-RXN.n | 2 NADP + CoA + Mevalonic acid <=> 2 NADPH + 2 H+ + HMG-CoA | EC 1.1.1.34; dG'0 3.8 +/- 0.6 kcal/mol (eQuilibrator); KEGG R02082; MetaCyc 1.1.1.34-RXN; BiGG HMG1, HMG2, HMGCOAR, HMGCOARi; Rhea 15989, 15990, 15991, 15992; also called (R)-Mevalonate:NADP+ oxidoreductase (CoA acylating); (R)-mevalonate:NADP+ oxidoreductase (CoA-acylating); 3-hydroxy-3-methylglutaryl CoA reductase (NADPH); 3-hydroxy-3-methylglutaryl-CoA reductase; obsolete duplicate of rxn01501, rxn16887, rxn16888, rxn16889, rxn27458, rxn37869, rxn37870
rxn03287 | 3alpha,7alpha,24-trihydroxy-5beta-cholestanoyl-CoA:NAD+ oxidoreductase | NAD + 3alpha,7alpha,24-Trihydroxy-5beta-cholestanoyl-CoA <=> NADH + H+ + 3alpha,7alpha-Dihydroxy-5beta-24-oxocholestanoyl-CoA | EC 1.1.1.35; dG'0 6.4 +/- 0.3 kcal/mol (eQuilibrator); KEGG R04810
rxn03289 | 3alpha,7alpha,12alpha,24-tetrahydroxy-5beta-cholestanoyl-CoA:NAD+ oxidoreductase | NAD + 3alpha,7alpha,12alpha,24-Tetrahydroxy-5beta-cholestanoyl-CoA <=> NADH + H+ + 3alpha,7alpha,12alpha-Trihydroxy-5beta-24-oxocholestanoyl-CoA | EC 1.1.1.35; dG'0 6.4 +/- 0.3 kcal/mol (eQuilibrator); KEGG R04812
rxn03860 | (3S)-3-Hydroxyacyl-CoA:NAD+ oxidoreductase | NAD + (Hydroxymethylphenyl)succinyl-CoA <=> NADH + H+ + Benzoylsuccinyl-CoA | EC 1.1.1.35; dG'0 6.4 +/- 0.3 kcal/mol (eQuilibrator); KEGG R05575; MetaCyc RXN-905
rxn07883 | 3-hydroxy-5-methylhex-4-enoyl-CoA:NAD+ oxidoreductase | NAD + 3-Hydroxy-5-methylhex-4-enoyl-CoA <=> NADH + H+ + 5-Methyl-3-oxo-4-hexenoyl-CoA | EC 1.1.1.35; dG'0 6.4 +/- 0.3 kcal/mol (eQuilibrator); KEGG R08094
rxn08700 | 3-hydroxyacyl-CoA dehydrogenase (3-oxooctadecanoyl-CoA) | NAD + (S)-3-Hydroxyoctadecanoyl-CoA <=> NADH + H+ + 3-Oxostearoyl-CoA | EC 1.1.1.35; dG'0 6.4 +/- 0.3 kcal/mol (eQuilibrator); BiGG HACD8i, HACD8p
rxn15495 | 3alpha,7alpha,12alpha,24-tetrahydroxy-5beta-cholestanoyl-CoA:NAD+ oxidoreductase | NAD + (24R,25R)-3alpha,7alpha,12alpha,24-Tetrahydroxy-5beta-cholestan-26- oyl-CoA <=> NADH + H+ + 3alpha,7alpha,12alpha-Trihydroxy-5beta-24-oxocholestanoyl-CoA | EC 1.1.1.35; dG'0 6.4 +/- 0.3 kcal/mol (eQuilibrator); KEGG R04812; Rhea 47088, 47089, 47090, 47091
rxn20476 | 3-hydroxyacyl-CoA dehydrogenase (3-oxooctadecanoyl-CoA), peroxisomal | NADH + H+ + 3-Oxostearoyl-CoA <=> NAD + (S)-3-Hydroxyoctadecanoyl-CoA | EC 1.1.1.35; dG'0 -6.4 +/- 0.3 kcal/mol (eQuilibrator); BiGG HACD8i, HACD8p; also called 3-hydroxyacyl-CoA dehydrogenase (3-oxooctadecanoyl-CoA); obsolete duplicate of rxn08700
rxn21061 | RXN-10698.c | NAD + OPC8-3-hydroxyacyl-CoA <=> NADH + H+ + OPC8-3-ketoacyl-CoA | EC 1.1.1.35; dG'0 6.4 +/- 0.3 kcal/mol (eQuilibrator); MetaCyc RXN-10698
rxn21065 | RXN-10702.c | NAD + OPC6-3-hydroxyacyl-CoA <=> NADH + H+ + OPC6-3-ketoacyl-CoA | EC 1.1.1.35; dG'0 6.4 +/- 0.3 kcal/mol (eQuilibrator); MetaCyc RXN-10702
rxn21066 | RXN-10703.c | NAD + OPC4-3-hydroxyacyl-CoA <=> NADH + H+ + OPC4-3-ketoacyl-CoA | EC 1.1.1.35; dG'0 6.4 +/- 0.3 kcal/mol (eQuilibrator); MetaCyc RXN-10703
rxn21572 | RXN-11245.c | NAD + 3-(4-hydroxyphenyl)-3-hydroxy-propanoyl-CoA <=> NADH + H+ + 3-(4-hydroxyphenyl)-3-keto-propanoyl-CoA | EC 1.1.1.35; dG'0 5.5 +/- 0.3 kcal/mol (eQuilibrator); MetaCyc RXN-11245
rxn23121 | 3-hydroxyacyl-CoA dehydrogenase | NAD + 24-hydroxy-3-oxocholest-4-en-26-oyl-CoA <=> NADH + H+ + 3,24-dioxocholest-4-en-26-oyl-CoA | EC 1.1.1.35; dG'0 6.4 +/- 0.3 kcal/mol (eQuilibrator); MetaCyc RXN-12705
rxn23125 | RXN-12709.c | NAD + 22-hydroxy-3-oxochol-4-en-24-oyl-CoA <=> NADH + H+ + 3,22-dioxochol-4-en-24-oyl-CoA | EC 1.1.1.35; dG'0 6.4 +/- 0.3 kcal/mol (eQuilibrator); MetaCyc RXN-12709